ACTN2 (Homo sapiens): relations recorded in Comparative Toxicogenomics Database
Pathway Commons computed the links between genes from records about chemicals. Many just mean that two genes share a chemical or a treatment in the cited papers.

ACTN2 has its expression controlled by BMP4 [PMID 34480604]; EGF [PMID 34480604]; FGF1 [PMID 34480604]; FGF2 [PMID 34480604]; FGF9 [PMID 34480604]; HGF [PMID 34480604]; INHBA [PMID 34480604]; WNT3A [PMID 34480604].
ACTN2 is affected by 4,4'-sulfonyldiphenol [PMID 31601247]; CHIR 99021 [PMID 34480604]; L-ascorbic acid [PMID 34480604]; L-ascorbic acid 2-phosphate [PMID 34480604]; N(alpha)-methyl-L-tryptophan [PMID 31054353]; S-(1,2-dichlorovinyl)-L-cysteine [PMID 35811015]; XAV939 [PMID 34480604]; aflatoxin B1 [PMID 30157460]; all-trans-retinoic acid [PMID 23724009]; arotinoid acid [PMID 34480604]; benzo[a]pyrene [PMID 27901495, 30157460]; benzo[e]pyrene [PMID 30157460]; bisphenol A [PMID 31601247, 37567409]; cadmium atom [PMID 35301059]; cocaine [PMID 15009677, 16710320]; copper(II) sulfate [PMID 19549813]; cortisol [PMID 34480604]; doxorubicin [PMID 29385562, 29803840]; fulvestrant [PMID 31601247]; glycidyl methacrylate [PMID 36641056]; heroin [PMID 16710320]; lead(0) [PMID 28903495]; lipopolysaccharide [PMID 35811015]; methapyrilene [PMID 30157460]; methylarsonous acid [PMID 24625837].
ACTN2 is affected by paracetamol [PMID 22230336]; ribavirin [PMID 32112805]; sunitinib [PMID 31533062]; triclosan [PMID 30510588]; valproic acid [PMID 17292431, 25979313].